Relations of Homo sapiens FAM13B in Comparative Toxicogenomics Database, through Pathway Commons
Gene-to-gene relations here were derived automatically, often by joining two papers through a shared chemical. They need not mean that one gene acts on the other.

FAM13B has its state changed by AQP7 [PMID 11972053, 32406909]; AQP9 [PMID 11972053, 19341753, 32406909]; AS3MT [PMID 28537708, 32406909]; CTSL [PMID 23968587, 32406909]; GSTO1 [PMID 16930657, 32406909]; PNP [PMID 12928150, 19248796, 32406909]; SLCO1B1 [PMID 16479312, 32406909].
FAM13B is affected by (-)-demecolcine [PMID 23649840]; N(alpha)-methyl-L-tryptophan [PMID 31054353]; Resveratrol [PMID 23557933]; Vincristine [PMID 23649840]; acrylamide [PMID 32763439]; aflatoxin B1 [PMID 27153756]; arsenite(3-) [PMID 32406909]; benzo[a]pyrene diol epoxide I [PMID 19150397]; bisphenol A [PMID 33376534]; carbamazepine [PMID 25979313]; cobalt dichloride [PMID 19376846]; cyclosporin A [PMID 20106945]; ethyl methanesulfonate [PMID 23649840]; formaldehyde [PMID 23649840]; hydralazine [PMID 17183730]; iron dichloride [PMID 35984750]; methyl methanesulfonate [PMID 23649840]; methylmercury chloride [PMID 23179753]; niclosamide [PMID 36318118]; paracetamol [PMID 29067470]; quercetin [PMID 21632981]; sodium arsenite [PMID 28595984, 34032870]; thapsigargin [PMID 29453283]; tris(2-butoxyethyl) phosphate [PMID 29024780]; tunicamycin [PMID 29453283].
FAM13B is affected by valproic acid [PMID 17183730, 23179753, 25979313, 29154799].
FAM13B is in a complex with G3BP1.